Pathway figure: Small Nucleolar RNAs and Their Comprehensive Biological Functions in Hepatocellular Carcinoma
Paper: Small Nucleolar RNAs and Their Comprehensive Biological Functions in Hepatocellular Carcinoma. Xiaoyu Liu, et al. Cells. 2022 Sep;11(17):2654. PMC9454744, F3
Automatic matches of the figure's words to Homo sapiens gene names (unchecked): SNORA24, SNORD113-1, SNORD50A, SNORD50B, SNAR-E, MDM2, SNORD17, FGFR2, SNORD76, SNORD126, SNORD52
Automatic matches of the figure's words to Mus musculus gene names (unchecked): Snora24, Snord50a, Snord50b, Mdm2, Snord17, Fgfr2, Snord52

Caption: Mechanisms of snoRNAs in HCC. Abnormal expression of snoRNAs could lead to various pathophysiological changes. They could regulate a variety of signaling pathways by binding or releasing target proteins. Aberrant expression of snoRNAs in HCC could activate PI3K/AKT, Wnt/β-catenin, TGF-β, MAPK/ERK pathways while inhibiting the p53 pathway. They played a critical role in cellular processes, including proliferation, migration, invasion, apoptosis, cell cycle progression, and epithelial-mesenchymal transition, which were critical for cancer initiation, progression, metastasis, and drug resistance.
